beta-conglycinin protein, Glycine max
Gallus gallus, Comparative Toxicogenomics Database, MeSH C013894

Beta-conglycinin protein, Glycine max results in decreased activity of protein:
- FASN (PMID 20148945)
